OptFlux repository model iAbaylyiV4: L-alanine degradation II (to D-lactate)
Organism: Acinetobacter baylyi ADP1
2 reactions and 3 genes.
The model file names no subsystems; reactions are grouped by the subsystem or pathway that their identifiers have in BiGG, VMH, KEGG or MetaCyc, so a group may be only a fragment of its pathway.

1. d-lactate dehydrogenase, nad (DLACTDEHYDROGNAD-RXN)
   d-lactate + nad → nadh + pyruvate  (cytosol)
   Genes: dld [ACIAD0109]

2. alanine aminotransferase (ALANINE-AMINOTRANSFERASE-RXN)
   l-glutamate + pyruvate ⇌ 2-oxoglutarate + l-alanine  (cytosol)
   Genes: dapC [ACIAD2080] or ACIAD_RS09575 [ACIAD2087]

Genes: dld, dapC, ACIAD_RS09575